An enzyme

## Reaction
  RCH2NH2 + H2O + O2 = RCHO + NH3 + H2O2

## Reactions in KEGG
  N-Methylputrescine + Oxygen + H+ <=> 1-Methylpyrrolinium + Hydrogen peroxide + Ammonia (R04027)
  Cadaverine + H2O + Oxygen <=> 5-Aminopentanal + Ammonia + Hydrogen peroxide (R06740)
  RCH2NH2 + H2O + Oxygen <=> Aldehyde + Ammonia + Hydrogen peroxide (R01853)
  Tyramine + H2O + Oxygen <=> 4-Hydroxyphenylacetaldehyde + Ammonia + Hydrogen peroxide (R02382)
  Aminoacetone + H2O + Oxygen <=> Methylglyoxal + Ammonia + Hydrogen peroxide (R02529)
  Phenethylamine + Oxygen + H2O <=> Phenylacetaldehyde + Ammonia + Hydrogen peroxide (R02613)
  1,3-Diaminopropane + Oxygen + H2O <=> 3-Aminopropanal + Ammonia + Hydrogen peroxide (R03139)
  Dopamine + H2O + Oxygen <=> 3,4-Dihydroxyphenylacetaldehyde + Ammonia + Hydrogen peroxide (R04300)
  Methylamine + Oxygen + H2O <=> Formaldehyde + Ammonia + Hydrogen peroxide (R06154)

## Substrates
  RCH2NH2; H2O; O2

## Products
  RCHO; NH3; H2O2

## Pathways
  Glycine, serine and threonine metabolism (map00260)
  Tyrosine metabolism (map00350)
  Phenylalanine metabolism (map00360)
  beta-Alanine metabolism (map00410)
  Isoquinoline alkaloid biosynthesis (map00950)
  Tropane, piperidine and pyridine alkaloid biosynthesis (map00960)
  Metabolic pathways (map01100)
  Biosynthesis of secondary metabolites (map01110)

The enzyme described above: primary-amine oxidase
EC 1.4.3.21
Class: Oxidoreductases > Acting on the CH-NH2 group of donors > With oxygen as acceptor
Systematic name: primary-amine:oxygen oxidoreductase (deaminating)
Also called: amine oxidase (ambiguous); amine oxidase (copper-containing); amine oxidase (pyridoxal containing) (incorrect); benzylamine oxidase (incorrect); CAO (ambiguous); copper amine oxidase (ambiguous); Cu-amine oxidase (ambiguous); Cu-containing amine oxidase (ambiguous); diamine oxidase (incorrect); diamino oxhydrase (incorrect); histamine deaminase (ambiguous); histamine oxidase (ambiguous); monoamine oxidase (ambiguous); plasma monoamine oxidase (ambiguous); polyamine oxidase (ambiguous); semicarbazide-sensitive amine oxidase (ambiguous); SSAO (ambiguous)

## Comment
  A group of enzymes that oxidize primary monoamines but have little or no activity towards diamines, such as histamine, or towards secondary and tertiary amines. They are copper quinoproteins (2,4,5-trihydroxyphenylalanine quinone) and, unlike EC 1.4.3.4, monoamine oxidase, are sensitive to inhibition by carbonyl-group reagents, such as semicarbazide. In some mammalian tissues the enzyme also functions as a vascular-adhesion protein (VAP-1).

## Orthologs
  primary-amine oxidase (AOC3, AOC2, K00276): human AOC2, AOC3; Arabidopsis AT1G31670, AT1G31690, AT1G31710, CuAO1, AT2G42490, AT3G43670, AT4G12290, AO1; E. coli tynA

## History
  EC 1.4.3.21 created 2007 (EC 1.4.3.6 created 1961, part-incorporated 2008)

## References
  Haywood GW and Large PJ. Microbial oxidation of amines. Distribution, purification and properties of two primary-amine oxidases from the yeast Candida boidinii grown on amines as sole nitrogen source. Biochem J 199:187-201 (1981) PMID:7337701
  Tipping AJ and McPherson MJ. Cloning and molecular analysis of the pea seedling copper amine oxidase. J Biol Chem 270:16939-46 (1995) PMID:7622512
  Lyles GA. Mammalian plasma and tissue-bound semicarbazide-sensitive amine oxidases: biochemical, pharmacological and toxicological aspects. Int J Biochem Cell Biol 28:259-74 (1996) PMID:8920635
  Wilce MC et al. Crystal structures of the copper-containing amine oxidase from Arthrobacter globiformis in the holo and apo forms: implications for the biogenesis of topaquinone. Biochemistry 36:16116-33 (1997) PMID:9405045
  Lee Y and Sayre LM. Reaffirmation that metabolism of polyamines by bovine plasma amine oxidase occurs strictly at the primary amino termini. J Biol Chem 273:19490-4 (1998) PMID:9677370
  Houen G. Mammalian Cu-containing amine oxidases (CAOs): new methods of analysis, structural relationships, and possible functions. APMIS Suppl 96:1-46 (1999) PMID:10668504
  Andres N et al. Tissue activity and cellular localization of human semicarbazide-sensitive amine oxidase. J Histochem Cytochem 49:209-17 (2001) PMID:11156689
  Saysell CG et al. Probing the catalytic mechanism of Escherichia coli amine oxidase using mutational variants and a reversible inhibitor as a substrate analogue. Biochem J 365:809-16 (2002) PMID:11985492
  O'Sullivan J et al. Semicarbazide-sensitive amine oxidases: enzymes with quite a lot to do. Neurotoxicology 25:303-15 (2004) PMID:14697905
  Airenne TT et al. Crystal structure of the human vascular adhesion protein-1: unique structural features with functional implications. Protein Sci 14:1964-74 (2005) PMID:16046623
